OC 144-093
organism not stated, Comparative Toxicogenomics Database, MeSH C410029

OC 144-093 results in decreased activity of protein:
- ABCB1 (PMID 11808870)

Effects on cell and tissue processes:
- OC 144-093 results in increased response to antineoplastic agent (PMID 11808870)
